The Putative Channel-forming 3 TMSs MamF (MamF) Family (TC 9.B.89)

Transporter Classification Database family. Class 9: Incompletely Characterized Transport Systems; subclass 9.B: Putative transport proteins.

Most homologues initially brought up in PSI-BLAST searches with MamF as the query sequence are of 102-122 aas long with 3TMSs. They are found in a range of bacteria, archaea, and eukaryotes. More distant members are larger. For example, a hypothetical protein of the fungus, Chaetomium globosum (XP_001223682), is 246 with 3 C-terminal TMSs and a hydrophilic N-terminus. Another fungal protein of 453aas of Cryptococcus neoformans has an N-terminal 3 TMSs followed by a 4th TMSs and a long hydrophilic region. These proteins may play a role in iron transport (Scheffel et al., 2008).